Protein complexes predicted from mass spectrometry experiments, hu.MAP 3.0, confidence level 6 of 6 (1 is the highest)
Organism: Homo sapiens

Complex 13362.1: MCC, SMAD1, DAB2IP, MSANTD2, ANKS1B, DZIP1, SYNGAP1, AGAP2, RASAL2
Complex 13363.1: CRIPTO, RAC1, EGR3, IL18
Complex 13364.1: SNX4, CAVIN2, SNX30, MECR, CACYBP, SNX7, DMRT1
Complex 13365.1: DIAPH2, ZNF821, S100A6, CDCA7L
Complex 13366.1: CGA, PTPN9, MTM1, MTMR12
Complex 13367.1: OR10H2, IL10RB, ANO5, OR4N2, SMO
Complex 13368.1: CRYGD, IL10, GSKIP, EMCN, PTPN22
Complex 13369.1: MAGEB2, MAGEB4, RPL10L, MAGEB10, MAGEB18
Complex 13370.1: EFEMP1, ZNF628, ZNF358
Complex 13371.1: MPP1, CEACAM16, ZNF584
Complex 13372.1: H2BC3, SLC27A4, SEC22A
Complex 13373.1: CYP1A2, EPHA4, FOXF1, CPA5
Complex 13374.1: STAMBP, CDKL3, CIMAP1C
Complex 13375.1: ANP32A, MYSM1
Complex 13376.1: CNN1, MYEOV, RNF150
Complex 13377.1: TMEM213, METAP2
Complex 13378.1: KANSL1L, PHF20L1, C9JHY2, KANSL1, PHF20, KAT8, KANSL2, DUS2, KANSL3
Complex 13379.1: UNC13B, DIRAS1, DIRAS2, UNC13A
Complex 13380.1: GNAT3, RGS12, RGS14, GNG7, GNAI3, GNAO1, GNB3, GNAT2, RAP1GAP, GNAQ, GNG4, GNG10, GNG11, GNB1, GNGT1, GNG3, GNG5, GNA12, GNA13, OTUD3, RAP1GAP2, ANKRD13B, GNB4, RIC8A
Complex 13381.1: PLAC8L1, OXT, ODF1, NOTCH2NLA, SPMIP6, NIF3L1
Complex 13382.1: TIMM44, COL3A1, KLF15
Complex 13383.1: PAGE1, MAP4K2, NAA30, NAA35, NAA38, RTKN, ISYNA1
Complex 13384.1: SGCE, MMP16, HGFAC, PRTG, FAM171A1, FAM171B, NRSN1, TMEM74, CHST11, IL1RAP
Complex 13385.1: SUOX, COX17, SPANXN3, CHCHD5
Complex 13386.1: ARHGEF37, FCHSD2, DNMBP, TLCD3B, SNX33, NAF1, BIN3
Complex 13387.1: MSC, PCMT1, ERP29, TLR1, ALDH16A1, CXorf58, TLR6, DERA
Complex 13388.1: AGPS, ZP2, PLPPR2
Complex 13389.1: ADAM23, LGI1
Complex 13390.1: RNF43, PEF1
Complex 13391.1: FOXD2, MEGF6, FOXD4L6, FBN3, THNSL1
Complex 13392.1: ENTPD5, H6PD, FUCA1, HEXB, GNS, PCYOX1L, PLA2G15, CHCHD5, FBXO6, PPT2
Complex 13393.1: NCKAP5, KIF3C, KIF3B, HAGH, DNAL1, CAMSAP1, LYG1, KIFAP3, DAZAP1, NCKAP5L, KIF3A, MFHAS1
Complex 13394.1: NAA10, IRF5, TSGA10IP, NAA16, ALPK2, NAA11, NAA15, NAA50, HYPK
Complex 13395.1: PPP1R15B, ABCB5, DHDDS, NUS1
Complex 13396.1: SLITRK3, PTGER3, PLCB1
Complex 13397.1: SPRTN, CDC42EP4, SNX12
Complex 13398.1: RBP4, MSRB3, SNX21
Complex 13399.1: ATPAF1, MRRF, MACROD1
Complex 13400.1: KCNT2, PCDHB6, PCDHB12
Complex 13401.1: SPAG7, PLA2G4A, KYNU
